One subsystem of OptFlux repository model iSR432, a genome-scale metabolic model of an organism that the file does not name: 7 reactions.

reaction | equation | compartment | EC | gene rule | PMID
O-acetylhomoserine(thiol)-lyase | O Acetyl L homoserine C6H11NO4 + Methanethiol CH4S → Acetate + H+ + met-L | cytosol | 2.5.1.49 | - | -
metb1(rev) | O Acetyl L homoserine C6H11NO4 + cys-L ⇌ Acetate + cyst-L + H+ | cytosol | 2.5.1.48 | - | -
cystathionineb-lyase | cyst-L + H2O → hcys-L + Ammonium + Pyruvate | cytosol | 4.4.1.8 | - | -
methionyl-tRNAsynthetase | ATP C10H12N5O13P3 + met-L + TRNA(Met) → AMP C10H12N5O7P + L-Methionyl-tRNA (Met) + Diphosphate | cytosol | 6.1.1.10 | - | -
Methionyl-tRNAformyltransferase | 10-Formyltetrahydrofolate + L-Methionyl-tRNA (Met) → N-Formylmethionyl-tRNA + H+ + 5,6,7,8-Tetrahydrofolate | cytosol | 2.1.2.9 | - | -
O-succinylhomoserinelyase(elimination),reversible | H2O + O-Succinyl-L-homoserine ⇌ 2-Oxobutanoate + H+ + Ammonium + Succinate | cytosol | 2.5.1.48 | - | -
O-acetylhomoserine(thiol)-lyase | O Acetyl L homoserine C6H11NO4 + Hydrogen sulfide → Acetate + H+ + hcys-L | cytosol | 2.5.1.49 | - | -

Subsystem: Methionine Metabolism